Tetrahydrofolate interconversion in Streptococcus thermophilus (strain ATCC BAA-491 / LMD-9)

Class: One-carbon metabolism

Member: Formate--tetrahydrofolate ligase, gene fhs (STER_0837), UniProt Q03L41, EC 6.3.4.3
  (6S)-5,6,7,8-tetrahydrofolate + formate + ATP = (6R)-10-formyltetrahydrofolate + ADP + phosphate [RHEA:20221]
  Evidence for the pathway: by sequence model
Member: Bifunctional protein FolD, gene folD (STER_0660), UniProt Q03LK0, EC 1.5.1.5, 3.5.4.9
  (6R)-5,10-methylene-5,6,7,8-tetrahydrofolate + NADP(+) = (6R)-5,10-methenyltetrahydrofolate + NADPH [RHEA:22812]
  (6R)-5,10-methenyltetrahydrofolate + H2O = (6R)-10-formyltetrahydrofolate + H(+) [RHEA:23700]
  Evidence for the pathway: by sequence model
Member: Serine hydroxymethyltransferase, gene glyA (STER_0796), UniProt Q03L77, EC 2.1.2.1
  (6R)-5,10-methylene-5,6,7,8-tetrahydrofolate + glycine + H2O = (6S)-5,6,7,8-tetrahydrofolate + L-serine [RHEA:15481]
  Cofactors: pyridoxal 5'-phosphate
  Location: Cytoplasm
  Evidence for the pathway: by sequence model
